hsa-miR-607
Homo sapiens, DIANA-TarBase

Experimentally supported targets (64):
- BEX1 (brain expressed X-linked 1)
- PABPC1 (poly(A) binding protein cytoplasmic 1)
- ARMCX3 (armadillo repeat containing X-linked 3)
- SEC23IP (SEC23 interacting protein)
- TTC28 (tetratricopeptide repeat domain 28)
- CTNNB1 (catenin beta 1)
- ANXA5 (annexin A5)
- TMX3 (thioredoxin related transmembrane protein 3)
- PPP1R12A (protein phosphatase 1 regulatory subunit 12A)
- DCK (deoxycytidine kinase)
- SLC38A2 (solute carrier family 38 member 2)
- PAICS (phosphoribosylaminoimidazole carboxylase and phosphoribosylaminoimidazolesuccinocarboxamide synthase)
- MAGI3 (membrane associated guanylate kinase, WW and PDZ domain containing 3)
- UHMK1 (U2AF homology motif kinase 1)
- CCNJ (cyclin J)
- CCNT2 (cyclin T2)
- COX5A (cytochrome c oxidase subunit 5A)
- COL5A1 (collagen type V alpha 1 chain)
- HSPA9 (heat shock protein family A (Hsp70) member 9)
- MSH6 (mutS homolog 6)
- UHRF2 (ubiquitin like with PHD and ring finger domains 2)
- ARHGAP35 (Rho GTPase activating protein 35)
- KMT2D (lysine methyltransferase 2D)
- H1-10 (H1.10 linker histone)
- RNF13 (ring finger protein 13)
- NRP1 (neuropilin 1)
- COL6A2 (collagen type VI alpha 2 chain)
- RIF1 (replication timing regulatory factor 1)
- ACSL4 (acyl-CoA synthetase long chain family member 4)
- CGGBP1 (CGG triplet repeat binding protein 1)
- CANX (calnexin)
- PDIA6 (protein disulfide isomerase family A member 6)
- EIF4G3 (eukaryotic translation initiation factor 4 gamma 3)
- FGF2 (fibroblast growth factor 2)
- DDX39A (DExD-box helicase 39A)
- BACH1 (BTB domain and CNC homolog 1)
- PTPN14 (protein tyrosine phosphatase non-receptor type 14)
- PDGFC (platelet derived growth factor C)
- RGS4 (regulator of G protein signaling 4)
- AHNAK (AHNAK nucleoprotein)
- IVNS1ABP (influenza virus NS1A binding protein)
- AP2B1 (adaptor related protein complex 2 subunit beta 1)
- ARL3 (ARF like GTPase 3)
- AP2M1 (adaptor related protein complex 2 subunit mu 1)
- HMGA2 (high mobility group AT-hook 2)
- P4HB (prolyl 4-hydroxylase subunit beta)
- YAP1 (Yes1 associated transcriptional regulator)
- ADNP (activity dependent neuroprotector homeobox)
- ATP2A2 (ATPase sarcoplasmic/endoplasmic reticulum Ca2+ transporting 2)
- SLC35F5 (solute carrier family 35 member F5)
- CDKN1B (cyclin dependent kinase inhibitor 1B)
- SOD2 (superoxide dismutase 2)
- MEX3B (mex-3 RNA binding family member B)
- TWSG1 (twisted gastrulation BMP signaling modulator 1)
- TMEM97 (transmembrane protein 97)
- PPP2CA (protein phosphatase 2 catalytic subunit alpha)
- SRPK1 (SRSF protein kinase 1)
- RAB28 (RAB28, member RAS oncogene family)
- RBBP6 (RB binding protein 6, ubiquitin ligase)
- TNFAIP3 (TNF alpha induced protein 3)
- EP400 (E1A binding protein p400)
- GARS1 (glycyl-tRNA synthetase 1)
- EGR1 (early growth response 1)
- SLIT2 (slit guidance ligand 2)
